Propionates
Mus musculus, Comparative Toxicogenomics Database, MeSH D011422

Interactions in context:
- PYCARD gene mutant form results in decreased susceptibility to Propionates (PMID 29475132)

Effects on cell and tissue processes:
- Propionates results in increased positive regulation of NLRP3 inflammasome complex assembly, in Carotid Arteries (PMID 29475132)
- [Arsenic Trioxide affects short-chain fatty acid biosynthetic process] which results in decreased abundance of Propionates, in Feces (PMID 36473683)
